Mll1683 regulon
Rhizobium sp. NGR234, RegPrecise 3

Biological process: Sugar utilization
Regulator family: LacI
Regulog: Mll1683 - Rhizobiales
Regulator type: Transcription factor
Size: 4 genes in 1 operons
Method: comparative genomics reconstruction; positions are relative to the first gene's start codon

Regulated operons:
- mll1682-mll1680-mll1679-mll1678. Site: TATTGGTAGCGCTACCATTT at -262 (score 6). Genes: mll1682 (NGR_b21720): sugar ABC transporter, substrate-binding protein; mll1680 (NGR_b21710): sugar ABC transporter, ATP-binding protein; mll1679 (NGR_b21700): sugar ABC transporter, permease protein; mll1678 (NGR_b21690): sugar ABC transporter, permease protein.
